Organism: Trichormus variabilis (strain ATCC 29413 / PCC 7937) (Anabaena variabilis)

Member: Anhydro-N-acetylmuramic acid kinase, gene anmK (Ava_3386), UniProt Q3M7P3, EC 2.7.1.170
  1,6-anhydro-N-acetyl-beta-muramate + ATP + H2O = N-acetyl-D-muramate 6-phosphate + ADP + H(+) [RHEA:24952]
  Evidence for the pathway: by sequence model

Pathway: 1,6-anhydro-N-acetylmuramate degradation (amino-sugar metabolism) in Trichormus variabilis (strain ATCC 29413 / PCC 7937) (Anabaena variabilis).
